Data on one enzyme class from the literature (BRENDA) (part 3 of 4)
Reaction: D-Aspartate + H2O + O2 = oxaloacetate + NH3 + H2O2
Localisation in Caenorhabditis elegans: cytoplasm (DDO-2) [Katane 2010b, Katane 2010c]; extracellular (DDO-3) [Katane 2010b, Katane 2010c]; peroxisome (DDO-1) [Katane 2010b, Katane 2010c]; extracellular (in hermaphrodites, DDO3 is secreted from the proximal gonadal sheath cells in a signal peptide-dependent manner and transferred to the oocyte surface. In males, DDO3 is secreted from the seminal vesicle into the seminal fluid in a signal peptide-dependent manner during mating with hermaphrodites. DDO3 is secreted from the cells where it is produced into the body fluid and taken up by scavenger coelomocytes) [Saitoh 2019]
Source tissue in Caenorhabditis elegans: coelomocyte (DDO3 is secreted from the cells where it is produced into the body fluid and taken up by scavenger coelomocytes) [Saitoh 2019]; in males, DDO3 is secreted from the seminal vesicle into the seminal fluid in a signal peptide-dependent manner during mating with hermaphrodites. In hermaphrodites, DDO3 is secreted from the proximal gonadal sheath cells in a signal peptide-dependent manner and transferred to the oocyte surface [Saitoh 2019]
Subunits in Caenorhabditis elegans: x * 37636, DDO-1, sequence calculation, x * 37607, DDO-2, sequence calculation, x * 42501, DDO-3, sequence calculation [Katane 2010b]
Molecular weight in Caenorhabditis elegans: 37610 Da (F18Ep, calculated from sequence of cDNA) [Katane 2007a]; 37640 Da (C47Ap, calculated from sequence of cDNA) [Katane 2007a]; 41770 Da (His-tagged F18Ep, calculated from sequence of cDNA) [Katane 2007a]; 41790 Da (His-tagged C47Ap, calculated from sequence of cDNA) [Katane 2007a]; 37607 Da (x * 37636, DDO-1, sequence calculation, x * 37607, DDO-2, sequence calculation, x * 42501, DDO-3, sequence calculation) [Katane 2010b]; 37636 Da (x * 37636, DDO-1, sequence calculation, x * 37607, DDO-2, sequence calculation, x * 42501, DDO-3, sequence calculation) [Katane 2010b]; 42501 Da (x * 37636, DDO-1, sequence calculation, x * 37607, DDO-2, sequence calculation, x * 42501, DDO-3, sequence calculation) [Katane 2010b]
pH optimum in Caenorhabditis elegans: 8.3 (assay at) [Katane 2010b]
Temperature optimum in Caenorhabditis elegans: 37 °C (assay at) [Katane 2010b]
Thermal stability in Caenorhabditis elegans: 50 °C (30 min, 65% residual activity) [Katane 2020]
Cloning in Caenorhabditis elegans: the C47A10.5 gene product is expressed in Escherichia coli as recombinant protein with an N-terminal His-tag [Katane 2007a]; the F18E3.7a gene product is expressed in Escherichia coli as recombinant protein with an N-terminal His-tag [Katane 2007a]; the His-tagged enzyme is expressed in Escherichia coli BL21(DE3) cells [Katane 2007a]; genes F20Hp, C47Ap, and F18Ep, expression of DDO-1, DDO-2, and DDO-3 in Escherichia coli [Katane 2010b]; expression in Escherichia coli [Katane 2020]
Purification in Caenorhabditis elegans: HiTrap Chelating HP column chromatography [Katane 2007a]; recombinant C47A10.5 gene product [Katane 2007a]; recombinant F18E3.7a gene product [Katane 2007a]; recombinant DDO-1, DDO-2, and DDO-3 from Escherichia coli to homogeneity or near homogeneity [Katane 2010b]
Natural substrates and products in Bos taurus: D-aspartate + H2O + O2 -> oxaloacetate + NH3 + H2O2 [Sacchi 2002, Zaar 2002, Negri 1999, Tedeschi 1999, Simonic 1997, D'Aniello 1993b, Tedeschi 1992, Negri 1990, Tedeschi 1990, Negri 1988, Negri 1987, Burns 1984, Nasu 1982, Rinaldi 1981, Katane 2010c]; 3 meso-2,3-diaminosuccinate + O2 -> pyrazine 2,5-dicarboxylic acid + pyrazine 2,6-dicarboxylic acid + 4 H2O + H2O2 + 2 NH3 [Rinaldi 1981]; N-methyl-D-aspartate + H2O + O2 -> oxaloacetate + methylamine + H2O2 [Katane 2010c]
Substrates and products in Bos taurus: D-glutamate + H2O + O2 -> 2-oxoglutarate + NH3 + H2O2 [Sacchi 2002, Zaar 2002, Negri 1999, D'Aniello 1993b, Tedeschi 1990, Burns 1984]; D-proline + H2O + O2 -> 2-oxopentanoic acid + NH3 + H2O2 [Sacchi 2002, Negri 1990, Tedeschi 1990]; N-methyl-D-aspartate + H2O + O2 -> oxaloacetate + CH3NH2 + H2O2 [Sacchi 2002, Zaar 2002, Negri 1999, D'Aniello 1993b]; cis-2,3-piperidine dicarboxylic acid + H2O + O2 -> ? [Negri 1999]; D-alpha-aminoadipic acid + H2O + O2 -> 2-oxoadipic acid + NH3 + H2O2 [Negri 1999]; D-aspartic acid-beta-hydroxamate + H2O + O2 -> 4-(hydroxyamino)-2,4-dioxobutanoic acid + NH3 + H2O2 [Negri 1999]; D-homocysteic acid + H2O + O2 -> 2-oxo-4-sulfobutanoic acid + NH3 + H2O2 [Negri 1999]; DL-2-amino-3-phosphonopropanoic acid + H2O + O2 -> 2-oxo-3-phosphonopropanoic acid + NH3 + H2O2 [Negri 1999]; DL-cysteic acid + H2O + O2 -> 2-oxo-3-sulfopropionic acid + NH3 + H2O2 [Negri 1999]; glycyl-D-aspartic acid + H2O + O2 -> ? [Negri 1999]; D-asparagine + H2O + O2 <=> 2-oxosuccinamic acid + H2O2 + NH3 [D'Aniello 1993b]; D-aspartate dimethylester + H2O + O2 -> oxaloacetic acid dimethylester + H2O2 + NH3 [D'Aniello 1993b]; D-glutamine + H2O + O2 -> 2-oxoglutaric acid + H2O2 + NH3 [D'Aniello 1993b]; chemical modification with phenylglyoxal results in irreversible loss of activity towards dicarboxylic D-amino acids, paralleled with a transient appearance of activity versus monocarboxylic ones [Tedeschi 1992, Negri 1990, Tedeschi 1990]; D-thiazolidine-2-carboxylate + H2O + O2 -> (ethylthio)oxoacetic acid + H2O2 + NH3 [Negri 1990, Tedeschi 1990, Burns 1984]; D-aspartate + H2O + O2 -> oxaloacetate + NH3 + H2O2 (in the first step of the reaction, which is the only enzymatic step of the whole reaction scheme, DDO catalyzes the dehydrogenation of a D-amino acid to generate the corresponding imino acid, coupled with the reduction of FAD. Subsequently, FAD reoxidizes spontaneously in the presence of O2, producing H2O2, while the imino acid nonenzymatically hydrolyzes to 2-oxo acid and NH3) [Katane 2010c]
Cofactors in Bos taurus: FAD [Zaar 2002, Negri 1999, Tedeschi 1999, Simonic 1997, D'Aniello 1993b, Tedeschi 1992, Tedeschi 1990, Nasu 1982, Rinaldi 1981]; FAD (1 mol flavin per mol protein) [Negri 1990, Negri 1988]; FAD (one molecule of FAD is noncovalently bound to one molecule of DDO, the enzyme contains a FAD-binding consensus sequence Gly-X-Gly-X-X-Gly) [Katane 2010c]
Inhibitors (-) in Bos taurus: L-Tartrate [Sacchi 2002, Negri 1999, Tedeschi 1999]; L-Tartrate (competitive inhibitor) [Tedeschi 1990]; malonate [Katane 2010c]; meso-tartrate [Katane 2010c]; thiolactomycin [Katane 2010c]
KM in Bos taurus: 0.2 mM for N-Methyl-D-aspartate [Sacchi 2002]; 0.9 mM for D-proline [Sacchi 2002]; 2.7 mM for D-Aspartate [Sacchi 2002]; 8.8 mM for D-glutamate [Sacchi 2002]; 1.5 mM for N-Methyl-D-aspartate [Negri 1999]; 1.7 mM for DL-cysteic acid [Negri 1999]; 3 mM for D-aspartic acid-beta-hydroxamate [Negri 1999]; 3.7 mM for D-Aspartate [Negri 1999]; 4.5 mM for cis-2,3-piperidine dicarboxylic acid [Negri 1999]; 5.6 mM for D-glutamate [Negri 1999]; 9.8 mM for D-homocysteic acid [Negri 1999]; 15.2 mM for DL-2-amino-3-phosphonopropanoic acid [Negri 1999]; 16.2 mM for D-alpha-aminoadipic acid [Negri 1999]; 143 mM for glycyl-D-aspartic acid [Negri 1999]; 4.5 mM for D-Aspartate [D'Aniello 1993b]; 9.7 mM for D-glutamate [D'Aniello 1993b]; 47 mM for N-Methyl-D-aspartate [D'Aniello 1993b]; 60 mM for D-asparagine [D'Aniello 1993b]; 540 mM for D-aspartate dimethylester [D'Aniello 1993b]; 815 mM for D-glutamine [D'Aniello 1993b]; 0.17 mM for O2 (at 4°C) [Negri 1990]; 2.2 mM for D-Aspartate (at 4°C) [Negri 1990]; 0.46 mM for O2 (at 25°C) [Negri 1988]; 1.6 mM for D-Aspartate (at 25°C) [Negri 1988]; 0.59 mM for D-glutamate (at pH 8.3) [Burns 1984]; 2.1 mM for D-glutamate (at pH 7.4) [Burns 1984]; 2.5 mM for D-Aspartate (at pH 8.3) [Burns 1984]; 5.7 mM for D-Aspartate (at pH 7.4) [Burns 1984]; 4.8 mM for meso-2,3-Diaminosuccinate [Rinaldi 1981]; 7.7 mM for D-Aspartate [Rinaldi 1981]
kcat in Bos taurus: 0.183 s-1 for D-Aspartate (50 mM potassium phosphate buffer, 0.3 mM EDTA, pH 7.4, 4°C) [Negri 1990]; 0.183 s-1 for D-Aspartate [Negri 1988]; 0.725 s-1 for D-Aspartate (50 mM potassium phosphate buffer, 0.3 mM EDTA, pH 7.4, 25°C) [Negri 1988]
Specific activity in Bos taurus: 29.1 µmol/min/mg [Negri 1999]; 25.3 µmol/min/mg [Negri 1987]; 0.0035 µmol/min/mg [Nasu 1982]
Localisation in Bos taurus: peroxisome [Zaar 2002, Negri 1990, Katane 2010c]
Source tissue in Bos taurus: kidney [Sacchi 2002, Negri 1999, D'Aniello 1993b, Negri 1990, Tedeschi 1990, Negri 1988, Burns 1984, Nasu 1982, Rinaldi 1981, Katane 2010c]; kidney (tubule) [Zaar 2002]; kidney (cortex) [Simonic 1997, Tedeschi 1992, Negri 1987]; development-related patterns of D-Asp expression differ among various mammalian tissues, overview [Katane 2010c]
Subunits in Bos taurus: monomer (1 * 37659, amino acid analysis) [Negri 1999]; monomer (1 * 39000, SDS-PAGE) [Negri 1988]; monomer (1 * 37000-38000) [Katane 2010c]
Molecular weight in Bos taurus: 37659 Da (1 * 37659, amino acid analysis) [Negri 1999]; 37660 Da (apoprotein, amino acid analysis) [Negri 1999]; 38000 Da (recombinant protein, SDS-PAGE) [Negri 1999, Negri 1990]; 39000 Da (1 * 39000, SDS-PAGE) [Negri 1988]; 39000 Da (containing 1 molecule of FAD, SDS-PAGE) [Negri 1987]
Cloning in Bos taurus: expressed in Escherichia coli GI724 cells [Negri 1999, Simonic 1997]; from kidney, expressed in Escherichia coli [Katane 2010c]
Purification in Bos taurus: expressed in Escherichia coli, mixture of 80-91% active FAD-containing and 9-20% inactive OH-FAD containing enzyme [Negri 1999, Tedeschi 1999, Negri 1990]; recombinant enzyme from Escherichia coli [Katane 2010c]
Natural substrates and products in Rattus norvegicus: D-aspartate + H2O + O2 -> oxaloacetate + NH3 + H2O2 [Zaar 2002, D'Aniello 1993a, Katane 2010c, Topo 2010]; N-methyl-D-aspartate + H2O + O2 -> oxaloacetate + methylamine + H2O2 [Katane 2010c]; D-Asp + H2O + O2 -> oxaloacetate + NH3 + H2O2 (high activity) [Katane 2015a]
Substrates and products in Rattus norvegicus: D-glutamate + H2O + O2 -> 2-oxoglutarate + NH3 + H2O2 [Zaar 2002, Katane 2018]; N-methyl-D-aspartate + H2O + O2 -> oxaloacetate + CH3NH2 + H2O2 [Zaar 2002]; D-aspartate + H2O + O2 -> oxaloacetate + NH3 + H2O2 (in the first step of the reaction, which is the only enzymatic step of the whole reaction scheme, DDO catalyzes the dehydrogenation of a D-amino acid to generate the corresponding imino acid, coupled with the reduction of FAD. Subsequently, FAD reoxidizes spontaneously in the presence of O2, producing H2O2, while the imino acid nonenzymatically hydrolyzes to 2-oxo acid and NH3) [Katane 2010c]; D-aspartate + H2O + O2 -> oxaloacetate + NH3 + H2O2 [Topo 2010]; D-aspartate + H2O + O2 -> oxaloacetate + H2O2 + NH3 [Katane 2018]
Cofactors in Rattus norvegicus: FAD [Zaar 2002, D'Aniello 1993a, Topo 2010, Katane 2015a]; FAD (one molecule of FAD is noncovalently bound to one molecule of DDO, the enzyme contains a FAD-binding consensus sequence Gly-X-Gly-X-X-Gly) [Katane 2010c]; FAD (Kd value 0.128 microM) [Katane 2018]
Inhibitors (-) in Rattus norvegicus: malonate [Katane 2010c, Katane 2015a]; meso-tartrate [Katane 2010c, Katane 2015a]; thiolactomycin [Katane 2010c]; Aminooxyacetate [Katane 2015a]; 5-aminonicotinic acid (directly binds to the active site) [Katane 2018]
Ki in Rattus norvegicus: 0.472 mM for meso-tartrate (at pH 8.3 and 37°C) [Katane 2015a]; 1.416 mM for Aminooxyacetate (at pH 8.3 and 37°C) [Katane 2015a]; 1.562 mM for malonate (at pH 8.3 and 37°C) [Katane 2015a]
KM in Rattus norvegicus: 2.26 mM for D-Asp (at pH 8.3 and 37°C) [Katane 2015a]
kcat in Rattus norvegicus: 31.1 s-1 for D-Asp (at pH 8.3 and 37°C) [Katane 2015a]
Specific activity in Rattus norvegicus: 1.77 µmol/min/mg (substrate D-glutamate, pH 8.3, 37°C) [Katane 2018]; 51.7 µmol/min/mg (substrate D-aspartate, pH 8.3, 37°C) [Katane 2018]
Function in Rattus norvegicus: melatonin secretion and D-Asp release from pinealocytes are enhanced by stimulation with noradrenaline, after which the melatonin secretion is suppressed by the action of the released D-Asp on the cells. Through this negative feedback mechanism, noradrenaline may regulate its ability to induce melatonin secretion in the pineal gland [Katane 2010c]; physiological function (D-Asp is important in the development and neurogenesis of the brain. D-Asp plays a regulatory role in the synthesis and secretion of prolactin in the anterior lobe of the pituitary gland. D-Asp directly interacts with DNA and/or acts on nuclear protein(s) involved in the regulation of gene transcription, through which d-Asp controls gene expression in the hypothalamo-neurohypophyseal system) [Katane 2010c]; metabolism H2O2 is essential for the iodination of the tyrosyl residues to produce mono- and diiodotyrosine that are the precursors for the synthesis of thyroid hormones T3 and T4. interaction of endogenous D-Asp, D-AspO, and D-aspartate racemase in thyroid gland constitutes an additional biochemical pathway for the production of H2O2 and consequently for the synthesis of thyroid hormones, overview [Topo 2010]
Localisation in Rattus norvegicus: peroxisome [Zaar 2002, Katane 2010c]; axon [Katane 2010c]; heterochromatin (in magnocellular neurons of the rat supraoptic nucleus, but not in other subcellular structures of the nucleus and soma, including the nucleoplasm and cytoplasm) [Katane 2010c]; nucleolus (in magnocellular neurons of the rat supraoptic nucleus) [Katane 2010c]
Source tissue in Rattus norvegicus: brain [Zaar 2002, D'Aniello 1993a]; adrenal gland [Katane 2010c]; brain (embryonic, D-Asp initially emerges in the hindbrain and then spreads into the forebrain. Within nerve cells of the rat embryonic brain, D-Asp first occurs in the cell bodies of neuroblasts in the outer layer of the neuronal epithelium, and then it appears in the processes of the cells) [Katane 2010c]; cerebrum (relatively high enzyme expression just after birth, the content gradually decreases thereafter) [Katane 2010c]; hypothalamus (in the cell bodies of the neurons) [Katane 2010c]; kidney [Katane 2010c]; liver [Katane 2010c]; development-related patterns of D-Asp expression differ among various mammalian tissues, overview [Katane 2010c]; neuron (primary cultured) [Katane 2010c]; pancreas [Katane 2010c]; PC-12 cell (pheochromocytoma cells) [Katane 2010c]; pineal gland (D-Asp content in the adult rat pineal gland is very high, especially in the distal (caudal) region of the gland, little staining is found in the proximal (rostral) region) [Katane 2010c]; pinealocyte [Katane 2010c]; pituitary gland (prolactin-producing cells in the anterior lobe and microglial cells in the posterior lobe, D-Asp immunoreactivity is observed specifically in prolactin-producing mammotrophs or in a closely related cell type) [Katane 2010c]; retina [Katane 2010c]; salivary gland [Katane 2010c]; testis [Katane 2010c]; thyroid gland with about 80 units/mg thyroid enzyme activity [Topo 2010]; NRK-52E cell [Katane 2015a]
Subunits in Rattus norvegicus: x * 37000-38000 [Katane 2010c]; tetramer (4 * 41700, calculated from sequence, His-tagged protein) [Katane 2018]
Molecular weight in Rattus norvegicus: 146000 Da (PAGE) [Katane 2018]
pH range in Rattus norvegicus: 8.3-12.5 [Katane 2018]
Temperature optimum in Rattus norvegicus: 45 °C [Katane 2018]
Cloning in Rattus norvegicus: expressed in Escherichia coli BL21(DE3) pLysS cells [Katane 2015a]; expression in Escherichia coli [Katane 2018]
Purification in Rattus norvegicus: His GraviTrap column chromatography [Katane 2015a]
KM (mM) in Rattus norvegicus: 5.5 D-Aspartate pH not specified in the publication, temperature not specified in the publication [Topo 2010]
kcat/KM Value [1/(mM*s)] in Rattus norvegicus: 14.104 (at pH 8.3 and 37°C) [Katane 2015a]
Natural substrates and products in Sus scrofa: D-aspartate + H2O + O2 -> oxaloacetate + NH3 + H2O2 [Jaroszewicz 1975, Still 1950, Katane 2010c, Yamamoto 2010, Senda 2012]; N-methyl-D-aspartate + H2O + O2 -> oxaloacetate + methylamine + H2O2 [Katane 2010c]
Substrates and products in Sus scrofa: D-glutamate + H2O + O2 -> 2-oxoglutarate + NH3 + H2O2 [Jaroszewicz 1975, Yamamoto 2007]; D-aspartate + H2O + O2 -> oxaloacetate + NH3 + H2O2 [Yamamoto 2007]; N-methyl-D-aspartate + H2O + O2 -> oxaloacetate + CH3NH2 + H2O2 [Yamamoto 2007]; D-aspartate + H2O + O2 -> oxaloacetate + NH3 + H2O2 (in the first step of the reaction, which is the only enzymatic step of the whole reaction scheme, DDO catalyzes the dehydrogenation of a D-amino acid to generate the corresponding imino acid, coupled with the reduction of FAD. Subsequently, FAD reoxidizes spontaneously in the presence of O2, producing H2O2, while the imino acid nonenzymatically hydrolyzes to 2-oxo acid and NH3) [Katane 2010c]; Arg216, Tyr223, Arg237, Arg278, and Ser308 residues of DDO are presumed to be important in catalytic activity and substrate binding [Katane 2010c]
Cofactors in Sus scrofa: FAD [Jaroszewicz 1975, Still 1950, Yamamoto 2007, Yamamoto 2010]; FAD (one molecule of FAD is noncovalently bound to one molecule of DDO, the enzyme contains a FAD-binding consensus sequence Gly-X-Gly-X-X-Gly) [Katane 2010c]
Activators (+) in Sus scrofa: D-Aspartate (substrate activation at D-aspartate concentrations above 0.2 mM) [Yamamoto 2007]; D-Glu (substrate activation at D-glutamate concentrations above 4 mM) [Yamamoto 2007]
Inhibitors (-) in Sus scrofa: KCN [Jaroszewicz 1975]; meso-tartrate (high affinity for meso-tartrate) [Yamamoto 2007]; N-Methyl-D-aspartate (substrate inhibition) [Yamamoto 2007]; malonate [Katane 2010c]; meso-tartrate [Katane 2010c]; thiolactomycin [Katane 2010c]
KM in Sus scrofa: 0.547 mM for O2 (apparent value, using D-glutamate as substrate) [Yamamoto 2007]; 0.613 mM for O2 (apparent value, using D-aspartate as substrate) [Yamamoto 2007]; 2.01 mM for O2 (apparent value, using N-methyl-D-aspartate as substrate) [Yamamoto 2007]
kcat in Sus scrofa: 30 s-1 for O2 (apparent value, using D-glutamate as substrate) [Yamamoto 2007]; 172 s-1 for O2 (apparent value, using D-aspartate as substrate) [Yamamoto 2007]; 635 s-1 for O2 (apparent value, using N-methyl-D-aspartate as substrate) [Yamamoto 2007]
Specific activity in Sus scrofa: 0.4 µmol/min/mg [Jaroszewicz 1975]; 0.08 µmol/min/mg (unpurified recombinant enzyme) [Yamamoto 2007]; 62 µmol/min/mg (recombinant enzyme after 775fold purification) [Yamamoto 2007]
Localisation in Sus scrofa: mitochondrion [Jaroszewicz 1975]; peroxisome [Katane 2010c]; cytoplasm [Yamamoto 2010]
Source tissue in Sus scrofa: thyroid gland [Jaroszewicz 1975]; kidney [Yamamoto 2007, Katane 2010c, Senda 2012]; development-related patterns of D-Asp expression differ among various mammalian tissues, overview [Katane 2010c]; testis [Katane 2010c]; brain stem [Yamamoto 2010]; immunohistochemic analysis, overview [Yamamoto 2010]; pineal gland [Yamamoto 2010]; pinealocyte [Yamamoto 2010]; pituitary gland (growth hormone-positive cells and almost all proopiomelanocortin-positive cells) [Yamamoto 2010]
Subunits in Sus scrofa: homotetramer (4 * 365000, low-angle laser light scattering photometry) [Yamamoto 2007]; homotetramer (4 * 380000, SDS-PAGE) [Yamamoto 2007]; homotetramer (4 * 37000-38000) [Katane 2010c]; three-dimensional structure by homology-modeling [Katane 2010c]; x * 38000, SDS-PAGE [Senda 2012]
Molecular weight in Sus scrofa: 146000 Da (low-angle laser light scattering photometry) [Yamamoto 2007]; 152000 Da (SDS-PAGE) [Yamamoto 2007]; 365000 Da (4 * 365000, low-angle laser light scattering photometry) [Yamamoto 2007]; 380000 Da (4 * 380000, SDS-PAGE) [Yamamoto 2007]; 38000 Da (x * 38000, SDS-PAGE) [Senda 2012]
pH optimum in Sus scrofa: 8.7 [Jaroszewicz 1975]; 7.5-9 [Yamamoto 2007]; 8.3 (assay at) [Yamamoto 2010]
Temperature optimum in Sus scrofa: 37 °C (assay at) [Yamamoto 2010]
pH stability in Sus scrofa: 7.5-9 (the activity increases gradually as pH increases from pH 5.5 to 7.5, exhibits an almost constant value over pH 7.5 to 9.0, and decreases as the pH increases over pH 9.0) [Yamamoto 2007]
Crystal structure in Sus scrofa: sitting drop vapor diffusion method, using 510%(w/v) PEG 8000, 100 mM sodium dihydrogen phosphate (or 100 mM potassium dihydrogen phosphate), 100 mM sodium acetate (pH 4.7) [Senda 2012]
Cloning in Sus scrofa: expressed in Escherichia coli BL21 Star (DE 3) cells [Yamamoto 2007]; from kidney, expressed in Escherichia coli [Katane 2010c]; expressed in Escherichia coli BL21(DE3) cells [Senda 2012]
Purification in Sus scrofa: SP-Toyopearl column chromatography, Q-Sepharose column chromatography, PPG-Toyopearl column chromatography, and SuperSW3000 gel filtration [Yamamoto 2007]; recombinant enzyme from Escherichia coli [Katane 2010c]; TSK gel filtration [Senda 2012]
Substrates and products in Thermomyces dupontii: D-aspartate + H2O + O2 -> oxaloacetate + H2O2 + NH3 [Takahashi 2019]; D-glutamate + H2O + O2 -> 2-oxoglutarate + NH3 + H2O2 [Takahashi 2019]; D-glutamine + H2O + O2 -> 2-oxoglutaric acid + H2O2 + NH3 [Takahashi 2019]; N-methyl-D-aspartate + H2O + O2 -> oxaloacetate + CH3NH2 + H2O2 [Takahashi 2019]
Cofactors in Thermomyces dupontii: FAD (typical absorption spectrum associated with flavoproteins with maxima at 273, 375, and 455 nm) [Takahashi 2019]
KM in Thermomyces dupontii: 0.71 mM for D-glutamate (mutant F248Y, pH 7, 60°C) [Takahashi 2019]; 0.87 mM for D-Aspartate (mutant F248Y, pH 7, 60°C) [Takahashi 2019]; 2.16 mM for D-glutamate (wild-type, pH 7, 60°C) [Takahashi 2019]; 6.7 mM for N-Methyl-D-aspartate (mutant F248Y, pH 7, 60°C) [Takahashi 2019]; 8.77 mM for D-Aspartate (wild-type, pH 7, 60°C) [Takahashi 2019]; 25.7 mM for D-glutamine (mutant F248Y, pH 7, 60°C) [Takahashi 2019]; 103 mM for N-Methyl-D-aspartate (wild-type, pH 7, 60°C) [Takahashi 2019]; 108 mM for D-glutamine (wild-type, pH 7, 60°C) [Takahashi 2019]
kcat in Thermomyces dupontii: 39.9 s-1 for D-glutamine (mutant F248Y, pH 7, 60°C) [Takahashi 2019]; 50.9 s-1 for D-Aspartate (mutant F248Y, pH 7, 60°C) [Takahashi 2019]; 58.1 s-1 for D-glutamate (mutant F248Y, pH 7, 60°C) [Takahashi 2019]; 68.9 s-1 for N-Methyl-D-aspartate (mutant F248Y, pH 7, 60°C) [Takahashi 2019]; 123 s-1 for D-Aspartate (wild-type, pH 7, 60°C) [Takahashi 2019]; 144 s-1 for D-glutamine (wild-type, pH 7, 60°C) [Takahashi 2019]; 155 s-1 for N-Methyl-D-aspartate (wild-type, pH 7, 60°C) [Takahashi 2019]; 217 s-1 for D-glutamate (wild-type, pH 7, 60°C) [Takahashi 2019]
kcat/KM in Thermomyces dupontii: 1.3 mM-1 s-1 for D-glutamine (wild-type, pH 7, 60°C) [Takahashi 2019]; 1.5 mM-1 s-1 for N-Methyl-D-aspartate (wild-type, pH 7, 60°C) [Takahashi 2019]; 10.2 mM-1 s-1 for N-Methyl-D-aspartate (mutant F248Y, pH 7, 60°C) [Takahashi 2019]; 14 mM-1 s-1 for D-Aspartate (wild-type, pH 7, 60°C) [Takahashi 2019]; 15.5 mM-1 s-1 for D-glutamine (mutant F248Y, pH 7, 60°C) [Takahashi 2019]; 58.6 mM-1 s-1 for D-Aspartate (mutant F248Y, pH 7, 60°C) [Takahashi 2019]; 81 mM-1 s-1 for D-glutamate (mutant F248Y, pH 7, 60°C) [Takahashi 2019]; 100 mM-1 s-1 for D-glutamate (wild-type, pH 7, 60°C) [Takahashi 2019]
Specific activity in Thermomyces dupontii: 46.3 µmol/min/mg (37°C, pH 7.5) [Takahashi 2019]; 169 µmol/min/mg (60°C, pH 7.5) [Takahashi 2019]
Variants in Thermomyces dupontii: F248Y (mutation markedly increases substrate-binding affinity) [Takahashi 2019]
Subunits in Thermomyces dupontii: monomer (1 * 45000, SDS-PAGE) [Takahashi 2019]
Molecular weight in Thermomyces dupontii: 38300 Da (gel filtration) [Takahashi 2019]
pH optimum in Thermomyces dupontii: 8 [Takahashi 2019]
Temperature optimum in Thermomyces dupontii: 60 °C [Takahashi 2019]
pH stability in Thermomyces dupontii: 5-10 [Takahashi 2019]
Thermal stability in Thermomyces dupontii: 51 °C (T50 value) [Takahashi 2019]
Stability in Thermomyces dupontii: enzyme stability decreases following a decrease in protein concentration, and externally added FAD cannot repress the destabilization [Takahashi 2019]
Cloning in Thermomyces dupontii: expression in Escherichia coli [Takahashi 2019]

Enzyme: EC 1.4.3.1: D-aspartate oxidase.
Names used in Caenorhabditis elegans: C47A10.5 gene product [Katane 2007a]; C47Ap [Katane 2007a]; C47Ap (the protein with DASPO activity shows distinct kinetic properties against D-Asp, D-Glu, and N-methyl-D-Asp) [Katane 2007a]; DASPO [Katane 2007a, Katane 2010b]; F18E3.7a gene product [Katane 2007a]; F18Ep [Katane 2007a]; F18Ep (the protein with DASPO activity shows distinct kinetic properties against D-Asp, D-Glu, and N-methyl-D-Asp) [Katane 2007a]; DDO [Katane 2010b, Katane 2010c]; DDO1 [Katane 2020]; DDO3 [Saitoh 2019]
Protein in Bos taurus: studied in [Sacchi 2002, Zaar 2002, Negri 1999, Tedeschi 1999, Simonic 1997, D'Aniello 1993b, Tedeschi 1992, Negri 1990, Tedeschi 1990, Negri 1988, Negri 1987, Burns 1984, Nasu 1982, Rinaldi 1981, Katane 2010c]
Names used in Bos taurus: DASPO [Sacchi 2002, Negri 1999, Tedeschi 1990]; DDO [Katane 2010c]
Protein in Rattus norvegicus: Sprague-Dawley [Zaar 2002]; studied in [D'Aniello 1993a, Katane 2010c, Topo 2010]; Ddo (D3ZDM7) [Katane 2015a, Katane 2018]
Names used in Rattus norvegicus: DDO [Katane 2010c, Katane 2015a]; D-AspO [Topo 2010]; D-Asp oxidase [Katane 2015a]; DASPO [Katane 2015a]
Protein in Sus scrofa: studied in [Jaroszewicz 1975, Still 1950, Katane 2010c, Senda 2012]; DDO (A3KCL7) [Yamamoto 2007]; prepuberal female pigs [Yamamoto 2010]
Names used in Sus scrofa: DDO [Yamamoto 2007, Katane 2010c, Yamamoto 2010, Senda 2012]
Protein in Thermomyces dupontii: studied in [Takahashi 2019]

References:
[Sacchi 2002] Sacchi, S.; Lorenzi, S.; Molla, G.; Pilone, M.S.; Rossetti, C.; Pollegioni, L. Engineering the substrate specificity of D-amino-acid oxidase (2002), J. Biol. Chem., 277, 27510-27516.
[Zaar 2002] Zaar, K.; Kost, H.P.; Schad, A.; Volkl, A.; Baumgart, E.; Fahimi, H.D. Cellular and subcellular distribution of D-aspartate oxidase in human and rat brain (2002), J. Comp. Neurol., 450, 272-282.
[Negri 1999] Negri, A.; Tedeschi, G.; Ceciliani, F.; Ronchi, S. Purification of beef kidney D-aspartate oxidase overexpressed in Escherichia coli and characterization of its redox potentials and oxidative activity towards agonists and antagonists of excitatory amino acid receptors (1999), Biochim. Biophys. Acta, 1431, 212-222.
[Tedeschi 1999] Tedeschi, G.; Negri, A.; Bernardini, G.; Oungre, E.; Ceciliani, F.; Ronchi, S.; Comp. Biochem. Physiol. B 124, 489-494 (1999) D-Aspartate oxidase is present in ovaries, eggs and embryos but not in testis of Xenopus laevis
[Simonic 1997] Simonic, T.; Duga, S.; Negri, A.; Tedeschi, G.; Malcovati, M.; Tenchini, M.L.; Ronchi, S. cDNA cloning and expression of the flavoprotein D-aspartate oxidase from bovine kidney cortex (1997), Biochem. J., 322, 729-735.
[D'Aniello 1993a] D'Aniello, A.; D'Onofrio, G.; Pischetola, M.; D'Aniello, G.; Vetere, A.; Petrucelli, L.; Fisher, G.H. Biological role of D-amino acid oxidase and D-aspartate oxidase. Effects of D-amino acids (1993), J. Biol. Chem., 268, 26941-26949.
[D'Aniello 1993b] D'Aniello, A.; Vetere, A.; Petrucelli, L. Further study on the specificity of D-amino acid oxidase and of D-aspartate oxidase and time course for complete oxidation of D-amino acids (1993), Comp. Biochem. Physiol. B, 105, 731-734.
[Tedeschi 1992] Tedeschi, G.; Negri, A.; Ceciliani, F.; Biondi, P.A.; Secchi, C.; Ronchi, S. Chemical modification of functional arginyl residues in beef kidney D-aspartate oxidase (1992), Eur. J. Biochem., 205, 127-132.
[Negri 1990] Negri, A.; Tedeschi, G.; Ceciliani, F.; Simonic, T. Structural studies of beef kidney D-aspartate oxidase (1990), Flavins and Flavoproteins (Proc. Int. Symp. , 10th, Meeting Date 1990, Curti, B. , Ronchi S. , Zanetti, G. , eds. ) de Gruyter, Berlin, New York, , 179-187.
[Tedeschi 1990] Tedeschi, G.; Negri, A.; Biondi, P.A.; Secchi, C.; Ronchi, S. Modification of substrate specificity of D-aspartate oxidase chemically modified phenylglyoxal (1990), Flavins and Flavoproteins (Proc. Int. Symp. , 10th, Meeting Date 1990, Curti, B. , Ronchi S. , Zanetti, G. , eds. ) de Gruyter, Berlin, New York, , 189-192.
[Negri 1988] Negri, A.; Massey, V.; Williams, C.H.; Schopfer, L.M. The kinetic mechanism of beef kidney D-aspartate oxidase (1988), J. Biol. Chem., 263, 13557-13563.
[Negri 1987] Negri, A.; Massey, V.; Williams, C.H.; J. Biol. Chem. 262, 10026-10034 (1987) D-Aspartate oxidase from beef kidney. Purification and properties
[Burns 1984] Burns, C.L.; Main, D.E.; Buckthal, D.J.; Hamilton, G.A. Thiazolidine-2-carboxylate derivatives formed from glyoxylate and L-cysteine or L-cysteinylglycine as possible physiological substrates for D-aspartate oxidase (1984), Biochem. Biophys. Res. Commun., 125, 1039-1045.
[Nasu 1982] Nasu, S.; Wicks, F.D.; Gholson, R.K. The mammalian enzyme which replaces B protein of E.coli quinolinate synthetase is D-aspartate oxidase (1982), Biochim. Biophys. Acta, 704, 240-252.
[Rinaldi 1981] Rinaldi, A.; Pellegrini, M.; Crifo, C.; de Marco, C. Oxidation of meso-diaminosuccinic acid, a possible natural substrate for D-aspartate oxidase (1981), Eur. J. Biochem., 117, 635-638.
[Jaroszewicz 1975] Jaroszewicz, L. D-Asparatate oxidase in the thyroid gland (1975), Enzyme, 20, 80-89.
[Still 1950] Still, J.L.; Sperling, E. On the prosthetic group of the D-aspartic oxidase (1950), J. Biol. Chem., 182, 585-589.
[Katane 2007a] Katane, M.; Seida, Y.; Sekine, M.; Furuchi, T.; Homma, H. Caenorhabditis elegans has two genes encoding functional D-aspartate oxidases (2007), FEBS J., 274, 137-149.
[Yamamoto 2007] Yamamoto, A.; Tanaka, H.; Ishida, T.; Horiike, K. Functional and structural characterization of D-aspartate oxidase from porcine kidney: non-Michaelis kinetics due to substrate activation (2007), J. Biochem., 141, 363-376.
[Katane 2010b] Katane, M.; Saitoh, Y.; Seida, Y.; Sekine, M.; Furuchi, T.; Homma, H.; Chem. Biodivers. 7, 1424-1434 (2010) Comparative characterization of three D-aspartate oxidases and one D-amino acid oxidase from Caenorhabditis elegans
[Katane 2010c] Katane, M.; Homma, H. D-aspartate oxidase: The sole catabolic enzyme acting on free D-aspartate in mammals (2010), Chem. Biodivers., 7, 1435-1449.
[Topo 2010] Topo, E.; Fisher, G.; Sorricelli, A.; Errico, F.; Usiello, A.; DAniello, A. Thyroid hormones and D-aspartic acid, D-aspartate oxidase, D-aspartate racemase, H2O2, and ROS in rats and mice (2010), Chem. Biodivers., 7, 1467-1478.
[Yamamoto 2010] Yamamoto, A.; Tanaka, H.; Ishida, T.; Horiike, K. D-aspartate oxidase localisation in pituitary and pineal glands of the female pig (2010), J. Neuroendocrinol., 22, 1165-1172.
[Senda 2012] Senda, M.; Yamamoto, A.; Tanaka, H.; Ishida, T.; Horiike, K.; Senda, T. Crystallization and preliminary crystallographic analysis of D-aspartate oxidase from porcine kidney (2012), Acta Crystallogr. Sect. F, 68, 644-646.
[Katane 2015a] Katane, M.; Kawata, T.; Nakayama, K.; Saitoh, Y.; Kaneko, Y.; Matsuda, S.; Saitoh, Y.; Miyamoto, T.; Sekine, M.; Homma, H. Characterization of the enzymatic and structural properties of human D-aspartate oxidase and comparison with those of the rat and mouse enzymes (2015), Biol. Pharm. Bull., 38, 298-305 .
[Takahashi 2019] Takahashi, S.; Osugi, K.; Shimekake, Y.; Shinbo, A.; Abe, K.; Kera, Y. Characterization and improvement of substrate-binding affinity of D-aspartate oxidase of the thermophilic fungus Thermomyces dupontii (2019), Appl. Microbiol. Biotechnol., 103, 4053-4064 .
[Katane 2018] Katane, M.; Kuwabara, H.; Nakayama, K.; Saitoh, Y.; Miyamoto, T.; Sekine, M.; Homma, H. Rat D-aspartate oxidase is more similar to the human enzyme than the mouse enzyme (2018), Biochim. Biophys. Acta, 1866, 806-812 .
[Katane 2020] Katane, M.; Kuwabara, H.; Nakayama, K.; Saitoh, Y.; Miyamoto, T.; Sekine, M.; Homma, H. Biochemical characterization of d-aspartate oxidase from Caenorhabditis elegans its potential use in the determination of free D-glutamate in biological samples (2020), Biochim. Biophys. Acta, 1868, 140442 .
[Saitoh 2019] Saitoh, Y.; Katane, M.; Miyamoto, T.; Sekine, M.; Sakamoto, T.; Imai, H.; Homma, H. Secreted D-aspartate oxidase functions in C. elegans reproduction and development (2019), FEBS J., 286, 124-138 .